Ortholog: collagen triple helix repeat-containing protein 1
KEGG ortholog K25700
Symbol: CTHRC1

[Diseases]
  Barrett esophagus (H01901)

[Functional classification]
  KEGG Orthology (KO) > Brite Hierarchies > Protein families: signaling and cellular processes > Cilium and associated proteins
  Cilium and associated proteins > Other cilia and associated proteins > Stereociliary proteins

[Genes in model organisms]
  Homo sapiens (human): CTHRC1
  Mus musculus (house mouse): Cthrc1
  Rattus norvegicus (rat): Cthrc1
  Danio rerio (zebrafish): cthrc1a, cthrc1b

[Cross-references]
  GO: 0005109

[References]
  Pyagay P et al. Collagen triple helix repeat containing 1, a novel secreted protein in injured and diseased arteries, inhibits collagen expression and promotes cell migration. Circ Res 96:261-8 (2005) PMID:15618538
